# Polyvinyl alcohol and iodine
KEGG drug D07709
Also called: PA iodo (TN)

[Properties]
- Component: Polyvinyl alcohol, Iodine

[Efficacy]
- Antiseptic, Disinfectant

[Classification]
- Therapeutic category of drugs in Japan > 1  Agents affecting nervous system and sensory organs > 13  Agents affecting sensory organs > 131  Ophthalmic agents > 1319  Others
- Risk category of Japanese OTC drugs > Drugs requiring guidance > New approved switch OTC drugs > Iodine and polyvinyl alcohol
- Rx-to-OTC switch list in Japan [br08314.html]

[Comment]
- Therapeutic category: 1319
- Product: D07709<JP>

[Cross-references]
- PubChem: 96024463
